Organism: Homo sapiens

Receptors in cell-cell communication lists:
GRIA1 (Glutamate receptor 1): listed by CellChatDB v2; Glutamate signalling; non-protein signaling; PMID 24155668, 14612154
GRIA2 (Glutamate receptor 2): listed by CellChatDB v2; Glutamate signalling; non-protein signaling; PMID 24155668, 14612154
GRIA3 (Glutamate receptor 3): listed by CellChatDB v2; Glutamate signalling; non-protein signaling; PMID 24155668, 14612154
GRIA4 (Glutamate receptor 4): listed by CellChatDB v2; Glutamate signalling; non-protein signaling; PMID 24155668, 14612154
GRIK1 (Glutamate receptor ionotropic, kainate 1): listed by CellChatDB v2; Glutamate signalling; non-protein signaling; PMID 24155668, 14612154
GRIK1+GRIK4: listed by CellChatDB v2; Glutamate signalling; non-protein signaling; PMID 24155668, 31776169, 32594024
GRIK1+GRIK5: listed by CellChatDB v2; Glutamate signalling; non-protein signaling; PMID 24155668, 31776169, 32594024
GRIK2 (Glutamate receptor ionotropic, kainate 2): listed by CellChatDB v2; Glutamate signalling; non-protein signaling; PMID 24155668, 14612154
GRIK2+GRIK4: listed by CellChatDB v2; Glutamate signalling; non-protein signaling; PMID 24155668, 31776169, 32594024
GRIK2+GRIK5: listed by CellChatDB v2; Glutamate signalling; non-protein signaling; PMID 24155668, 31776169, 32594024
GRIK3 (Glutamate receptor ionotropic, kainate 3): listed by CellChatDB v2; Glutamate signalling; non-protein signaling; PMID 24155668, 14612154
GRIK3+GRIK4: listed by CellChatDB v2; Glutamate signalling; non-protein signaling; PMID 24155668, 31776169, 32594024
GRIK3+GRIK5: listed by CellChatDB v2; Glutamate signalling; non-protein signaling; PMID 24155668, 31776169, 32594024
GRIN1+GRIN2A: listed by CellChatDB v2; Glutamate signalling; non-protein signaling; PMID 24155668, 31776169, 32594024
GRIN1+GRIN2B: listed by CellChatDB v2; Glutamate signalling; non-protein signaling; PMID 24155668, 31776169, 32594024
GRIN1+GRIN2C: listed by CellChatDB v2; Glutamate signalling; non-protein signaling; PMID 24155668, 31776169, 32594024
GRIN1+GRIN2D: listed by CellChatDB v2; Glutamate signalling; non-protein signaling; PMID 24155668, 31776169, 32594024
GRM1 (Metabotropic glutamate receptor 1): listed by CellChatDB v2; Glutamate signalling; non-protein signaling; PMID 24155668, 14612154
GRM2 (Metabotropic glutamate receptor 2): listed by CellChatDB v2; Glutamate signalling; non-protein signaling; PMID 24155668, 14612154
GRM3 (Metabotropic glutamate receptor 3): listed by CellChatDB v2; Glutamate signalling; non-protein signaling; PMID 24155668, 14612154
GRM4 (Metabotropic glutamate receptor 4): listed by CellChatDB v2; Glutamate signalling; non-protein signaling; PMID 24155668, 14612154
GRM5 (Metabotropic glutamate receptor 5): listed by CellChatDB v2; Glutamate signalling; non-protein signaling; PMID 24155668, 14612154
GRM6 (Metabotropic glutamate receptor 6): listed by CellChatDB v2; Glutamate signalling; non-protein signaling; PMID 24155668, 14612154
GRM7 (Metabotropic glutamate receptor 7): listed by CellChatDB v2; Glutamate signalling; non-protein signaling; PMID 24155668, 14612154
GRM8 (Metabotropic glutamate receptor 8): listed by CellChatDB v2; Glutamate signalling; non-protein signaling; PMID 24155668, 14612154

Ligand: SLC1A1+GLS